calcium/calmodulin dependent serine protein kinase
Class: enzyme
Family: CASK family
Genes: human CASK; mouse Cask; rat Cask

Ligands:
1. compound 26 [PMID: 34543009] (inhibitor, binding; pKd 7.7; human; PMID 34543009)
2. compound 26 [PMID: 34543009] (inhibitor, inhibition; pIC50 7.1; human; PMID 34543009)